Organism: Pseudomonas paraeruginosa PA7
EC: 6.1.1.15
Copies in the complex: 2

Function
Catalyzes the attachment of proline to tRNA(Pro) in a two-step reaction: proline is first activated by ATP to form Pro-AMP and then transferred to the acceptor end of tRNA(Pro). As ProRS can inadvertently accommodate and process non-cognate amino acids such as alanine and cysteine, to avoid such errors it has two additional distinct editing activities against alanine. One activity is designated as 'pretransfer' editing and involves the tRNA(Pro)-independent hydrolysis of activated Ala-AMP. The other activity is designated 'posttransfer' editing and involves deacylation of mischarged Ala-tRNA(Pro). The misacylated Cys-tRNA(Pro) is not edited by ProRS.

Reactions catalysed
L-Proline + Adenosine triphosphate + Hydrogen Ion + tRNA(Pro) => Adenosine monophosphate + Pyrophosphate + L-Prolyl-tRNA(Pro)

Enzyme or complex: prolyl-tRNA synthetase (Proline--tRNA ligase, proS, UniProt A6VA16)